stage IV sporulation protein FA
KEGG ortholog K06401
Symbol: spoIVFA

[Functional classification]
KEGG Orthology (KO) > Not Included in Pathway or Brite > Unclassified: signaling and cellular processes > Cell growth

[Genes in model organisms]
Bacillus subtilis subsp. subtilis 168: spoIVFA

[Cross-references]
COG: COG0739

[References]
Dong TC and Cutting SM. SpoIVB-mediated cleavage of SpoIVFA could provide the intercellular signal to activate processing of Pro-sigmaK in Bacillus subtilis. Mol Microbiol 49:1425-34 (2003) doi:10.1046/j.1365-2958.2003.03651.x
